EC 5.4.99.16: maltose alpha-D-glucosyltransferase (BRENDA) (part 3 of 5)
Reaction: maltose = alpha,alpha-trehalose

Expression:
- up-regulated (expression induction with 0.4 mM IPTG at 25°C for 5 h is the best condition for the expression of soluble TreS, higher temperature or IPTG concentrations lead to a higher rate of inclusion bodies, whereas a temperature below 20°C and lower IPTG concentrations decreases the total amount of TreS); Paenarthrobacter aurescens [Xiuli 2009]

Source tissue:
- cell culture (analysis of enzyme activity at cell growth under pressure of 0.1-1.5 MPa and for 0.5-3 h, overview. For highest enzyme activity, the bacteria are cultured at 70°C, 150 rpm, at 1 MPa for 2 h, in a medium containing 30 g/l potassium glutamate); Thermus aquaticus [Dong 2016]

Variants:
- SpyTag and SpyCatcher can spontaneously and rapidly conjugate to form an irreversible and stable covalent bond. The trehalose synthase (TreS) from Thermomonospora curvata is successfully cyclized after the fusion of a SpyTag to its C-terminus and SpyCatcher to the N-terminus; Thermomonospora curvata [Xu 2018]
- addition of the C-terminal domain of Thermus thermophilus TtTreS to the Corynebacterium glutamicum enzyme CgTreS. A flexible linker peptide between the TreS enzyme and TtTreS-C domain is essential for CgTreS activity enhancement. The specific activity is slightly improved by linking to the TtTreS-C fragment; Corynebacterium glutamicum [Li 2017a]
- addition of the C-terminal domain of Thermus thermophilus TtTreS to the Pseudomonas putida enzyme PpTreS. A flexible linker peptide between the TreS enzyme and TtTreS-C domain is essential for PpTreS activity enhancement. The specific activity is improved about twofold by linking to the TtTreS-C fragment; Pseudomonas putida [Li 2017a]
- addition of the C-terminal domain of Thermus thermophilus TtTreS to the Streptomyces coelicolor enzyme ScTreS. A flexible linker peptide between the TreS enzyme and TtTreS-C domain is essential for PpTreS activity enhancement. The specific activity is improved about twofold by linking to the TtTreS-C fragment; Streptomyces coelicolor [Li 2017a]
- addition of the C-terminal domain of Thermus thermophilus TtTreS to the Thermotoga maritima enzyme TmTreS. A flexible linker peptide between the TreS enzyme and TtTreS-C domain is essential for PpTreS activity enhancement. The specific activity is improved by linking to the TtTreS-C fragment; Thermotoga maritima [Li 2017a]
- addition of the C-terminal domain of TtTreS to the Deinococcus radiodurans enzyme DrTreS leads to great improvement of the thermostability of the cold-active DrTreS; Deinococcus radiodurans [Li 2017a]
- application of TreS is quite limited, due to the difficulty in recovering the enzyme from reaction mixtures and its intolerance and instability under extreme circumstances. In order to overcome these limitations, immobilization of TreS is developed using cross-linked enzyme aggregates (CLEAs), a kind of carrier-free immobilization technology. Immobilization of purified His-tagged enzyme on CLEAs-PEI-PEG particles, preparation and microstructures of CLEAs-PEI-PEG and CLEAs-PEI. Method optimization and evaluation, overview. 25% PEG as aggregates precipitant gives maximum activity recovery (65.4%), usage of glutaraldehyde is best in a ratio of 1:0.5; Meiothermus ruber [Zheng 2014]
- construction of a chimeric enzyme mutant consisting of the C-terminus from Meiothermus ruber trehalose synthase and the N-terminus from Thermus thermophilus trehalose synthase, TSMrTt , and a second with N-terminus from Meiothermus ruber trehalose synthase and C-terminus from Thermus thermophilus trehalose synthase, TSTtMr; Meiothermus ruber, Thermus thermophilus [Wang 2012]
- construction of two truncated enzymes (DM1 and DM2), which show lower maltose- and trehalose-converting activities and a different transglycosylation reaction mechanism compared to the wild-type enzyme. In the mutants, the glucose moiety cleaved from the maltose substrate is released from the enzyme and intercepted by external glucose oxidase, preventing the production of trehalose; Thermus thermophilus [Cho 2017]
- deletion mutant lacking 415 amino acids from C-terminus has a lower thermostability and produces more byproducts than wild-type. Fusion protein consisting of Deinococcus radiodurans enzyme N-terminus plus Thermus thermophilus enzyme C-terminus has a higher thermostability than Deinococcus radiodurans wild-type and less byproducts; Thermus thermophilus [Wang 2007b]
- enzyme expression in Escherichia coli strain Rosetta (DE3) for trehalose production, method optimization to 50°C, pH 9.0, 10 h, 10% maltose solution, and co-expression of molecular chaperones sigma32, GroEL, GroES, DnaK and DnaJ greatly increasing the solubility of the trehalose synthase protein. Addition of Ca2+ and DTT increase the activity by 19% and 41%, respectively; Thermus thermophilus [Li 2017b]
- fusion protein consisting of Deinococcus radiodurans enzyme N-terminus plus Thermus thermophilus enzyme C-terminus has a higher thermostability than Deinococcus radiodurans wild-type and less byproducts; Deinococcus radiodurans [Wang 2007b]
- large-scale production of enzyme TreS in Escherichia coli for trehalose production, conversion of 59% maltose by the purified recombinant enzyme with about 5.1% D-glucose as by-product; Pseudomonas putida [Wang 2014b]
- preparation of cross-linked enzyme aggregates in a water-in-oil emulsion, spherical aggregates of recombinant trehalose synthase are obtained through the emulsion based process, method development and evaluation; Meiothermus ruber [Chen 2014]
- safe and reliable process of trehalose production by the recombinant enzyme expressed in Escherichis coli strain BL21(DE3). Vector pET15b-treS shows better plasmid stability and TreS expression, the highest activity, 39866 U/g dry cell weight occurs at a lactose concentration of 4 g/l for 7 h at 27°C in a 5-l fermentor at pH 8.0. The use of 30% w/v high-maltose syrup as a substrate can extend the temperature tolerance of enzyme TreS to 60°C. More than 64% of maltose can be converted into trehalose by adding 200 U of TreS per gram of maltose at 50°C for 24 h. The total sugar content of the trehalose syrup reached 95.0% w/w after separation. The recovery rate of trehalose dehydrate reaches 57.0% after slow cooling, and the purity is 99.0%. Method evaluation, detailed overview; Pseudomonas putida [Liu 2018]
- the C-domain of enzyme TtTreS, TtTreS-C, is fused to four different enzymes from other species, i.e. PpTreS, CgTreS, ScTreS, and TmTreS from Pseudomonas putida NBRC 14164, Corynebacterium glutamicum ATCC 13032, Streptomyces coelicolor ATCC 23899, and Thermotoga maritima MSB8, domain structures, overview. A flexible linker peptide between the TreS enzyme and TtTreS-C is essential for its activity enhancement. The specific activities of the four enzymes are improved by linking to the TtTreS-C fragment. When added with the C-terminal domain of TtTreS, the thermostability of a cold-active TreS from Deinococcus radiodurans (DrTreS) is greatly improved; Thermus thermophilus [Li 2017a]
- the crude TtTreS is immobilized on the surface of glutaraldehyde-3-aminopropyltriethoxysilane-silicalite-1 (GA-APS-silicalite-1, silicalite-1 modified sequentially with 3-aminopropyltriethoxysilane and glutaraldehyde) without enzyme purification. In this case, a nucleophilic attack takes place at the aldehyde group of glutaraldehyde by the amino group of the protein to form a Schiff base. Preparation of activated silicalite-1, APS-silicalite-1, and GA-APS-silicalite-1 and enzyme immobilization, method optimization, overview. Immobilization also provides TtTreS with potential application in a relatively wide range of temperatures from 40°C to 70°C. The trehalose yield of immobilized TtTreS in first cycle reaches 61.52%. After 22 cycles of enzymatic reaction, the immobilized TtTreS still retains 81% of its initial trehalose yield; Thermus thermophilus [Sun 2018]
- the trehalose synthase gene is fused to the YlPir1 anchor gene and then inserted into the genome of Yarrowia lipolytica strain CLIB724 leading to functional enzyme expression and a trehalose yield reaching 73% under optimal conditions. Thermal and pH stabilities of the cell surface-displayed recombinant enzyme are improved compared to those of its free form purified from recombinant Escherichia coli. After biotransformation, the glucose byproduct and residual maltose are directly fermented to ethanol by a Saccharomyces cerevisiae strain. Ethanol can be separated by distillation, and high-purity trehalose can easily be obtained from the fermentation broth. The results show that this one-pot procedure is an efficient approach to the economical production of trehalose from maltose. Method optimization and evaluation, overview. The optimal reaction temperature is 5°C higher than that of the free purified enzyme reported previously. As the temperature increases from 20°C to 60°C, the final concentrations of glucose increases from approximately 3 to 12.4 g/l. At 70°C the glucose production is approximately 4.4 g/l, and it is clear that the high temperature inhibits the production of trehalose as well as the hydrolysis reaction. The lyophilized engineered Y. lipolytica cells retain their original activity for 15 days at room temperature and lose only 15% activity after storage for 40 days; Picrophilus torridus [Li 2016]
- A255P (2.0% activity compared to the wild type enzyme); Picrophilus torridus [Chou 2010]
- D112A (site-directed mutagenesis, inactive mutant); Pseudomonas putida [Su 2014]
- D294A (site-directed mutagenesis, inactive mutant); Pseudomonas putida [Su 2014]
- D403A (site-directed mutagenesis, inactive mutant); Pseudomonas putida [Su 2014]
- D411P (3.2% activity compared to the wild type enzyme); Picrophilus torridus [Chou 2010]
- D41P (99.6% activity compared to the wild type enzyme); Picrophilus torridus [Chou 2010]
- E330A (site-directed mutagenesis, residue E330 is vital for product formation, the mutant shows only hydrolase activity but no transglucosidic activity); Thermomonospora curvata [Cai 2018a]
- E338A (site-directed mutagenesis, inactive mutant); Pseudomonas putida [Su 2014]
- E469P (50% activity compared to the wild type enzyme); Picrophilus torridus [Chou 2010]
- F115A (site-directed mutagenesis, inactive mutant); Pseudomonas putida [Su 2014]
- F223A (site-directed mutagenesis, the mutation only modestly affects the enzymatic activity); Pseudomonas putida [Su 2014]
- F255A (site-directed mutagenesis, inactive mutant); Pseudomonas putida [Su 2014]
- H534Y (site-directed mutagenesis, mutation of the metal ion-binding site, the mutant shows 50% of the wild-type activity); Thermobaculum terrenum [Cai 2018a]
- H534Y (site-directed mutagenesis, the mutant enzyme retains 50% activity after 30 min at 70°C); Thermobaculum terrenum [Wang 2017]
- I121P (21.3% activity compared to the wild type enzyme); Picrophilus torridus [Chou 2010]
- I150F (site-directed mutagenesis, a residue in subdomain B, constitute part of the active-site pocket, the mutant shows 55% of the isomerase activity and 170% of the hydrolase activity compared to wild-type); Deinococcus radiodurans [Cai 2018a]
- I385P (5.1% activity compared to the wild type enzyme); Picrophilus torridus [Chou 2010]
- K136T/Y137D/K138N/D139S (mutation resulted in improved trehalose yield compared to that of the wild-type enzyme); Thermobaculum terrenum [Ren 2019]
- K332P (96.7% activity compared to the wild type enzyme); Picrophilus torridus [Chou 2010]
- L116E (site-directed mutagenesis, residue L116 forms bond with H120 and D217, supposedly important for substrate specificity, the mutant shows 101% activity with maltose and 74% with sucrose compared to wild-type); Thermomonospora curvata [Cai 2018a]
- L116G (site-directed mutagenesis, residue L116 forms bond with H120 and D217, supposedly important for substrate specificity, the mutant shows 17% activity with maltose and 144% with sucrose compared to wild-type); Thermomonospora curvata [Cai 2018a]
- L116M (site-directed mutagenesis, residue L116 forms bond with H120 and D217, supposedly important for substrate specificity, the mutant shows 118% activity with maltose and 78% with sucrose compared to wild-type); Thermomonospora curvata [Cai 2018a]
- N253A (site-directed mutagenesis, N253A structure shows a small pore created for water entry, the mutant shows a decrease in isomerase activity by 8-9fold and an increase in hydrolase activity by 1.5-1.8fold); Deinococcus radiodurans [Wang 2014a]
- N253A (site-directed mutagenesis, residue Asn253 forms a hydrogen bond with Glu324, N253A causes movement of the Glu324 side chain, leading to the creation of a small pore for water entry, the mutant shows 11% of the isomerase activity and 180% of the hydrolase activity compared to wild-type); Deinococcus radiodurans [Cai 2018a]
- N253F (site-directed mutagenesis, the apo structure of the DrTS N253F mutant displays a new open conformation with an empty active site. The structure of the N253F mutant is drastically altered compared with that of the wild-type DrTS-Tris complex); Deinococcus radiodurans [Chow 2017]
- N503P (the mutant shows about 39% higher relative activity than that of the wild type at 65°C for 120 min. The trehalose yield of the mutant is 1.3fold higher than that of the wild type with sweet potato starch as substrate at 50°C for 4 h); Picrophilus torridus [Chou 2010]
- Q259A (site-directed mutagenesis, the mutant shows 70% reduced activity compared to the wild-type enzyme); Pseudomonas putida [Su 2014]
- R148A (site-directed mutagenesis, Arg148 forms salt bridges with Glu223 and Glu324, the mutant shows 12% of the isomerase activity and 150% of the hydrolase activity compared to wild-type); Deinococcus radiodurans [Cai 2018a]
- R148A (site-directed mutagenesis, the mutant shows a decrease in isomerase activity by 8-9fold and an increase in hydrolase activity by 1.5-1.8fold); Deinococcus radiodurans [Wang 2014a]
- R283G/Y287R/R291G (site-directed mutagenesis, mutation of the metal ion-binding site, the mutant shows 36% of the wild-type activity); Thermobaculum terrenum [Cai 2018a]
- R283G/Y287R/R291G (site-directed mutagenesis, the mutant enzyme retains 36% activity after 30 min at 70°C); Thermobaculum terrenum [Wang 2017]
- R283G/Y287R/R291G/H534Y (site-directed mutagenesis, mutation of the metal ion-binding site, the mutant shows 35% of the wild-type activity); Thermobaculum terrenum [Cai 2018a]
- R283G/Y287R/R291G/H534Y (site-directed mutagenesis, the mutant enzyme retains 25% activity after 30 min at 70°C); Thermobaculum terrenum [Wang 2017]
- R392A (site-directed mutagenesis, the mutant shows a sharp decrease in activity compared to the wild-type enzyme); Meiothermus ruber [Wang 2012]
- R392F (site-directed mutagenesis, the mutation leads to a complete loss in activity); Meiothermus ruber [Wang 2012]
- R523P (90.8% activity compared to the wild type enzyme); Picrophilus torridus [Chou 2010]
- R535A (site-directed mutagenesis, the mutation only modestly affects the enzymatic activity); Pseudomonas putida [Su 2014]
- S439P (20.8% activity compared to the wild type enzyme); Picrophilus torridus [Chou 2010]
- synthesis (usage of the enzyme in a sugar nucleotide cycling process for synthesis of functional alpha-galactosyl oligosaccharides, alpha-galactose epitopes and globotriose, using the effective regeneration of UDP-Gal, coupled reaction of trehalose synthase from Pyrococcus horikoshii with UDP-Glc 4-epimerase from Pyrococcus horikoshii, and several alpha-galactosyltransferases, method development and evaluation, overview); Pyrococcus horikoshii [Ryu 2013]
- synthesis (use of recombinant fusion protein with N-terminal beta-amylase of Clostridium thermofluorogenes and C-terminal trehalose synthase or vice versa for production of trehalose from starch. Catalytic efficiency of fusion protein is higher than that of a mixture of individual enzymes); Thermus thermophilus [Wang 2007a]
- Y213A/E320A/E324A (site-directed mutagenesis, the catalytic triad residues, no isomerase or hydrolase activity detected); Deinococcus radiodurans [Cai 2018a]

Subunits:
- determination and analysis of the structure of the free enzyme and of the enzyme in complex with acarbose, overview. TreS asymmetric unit dimer is tightly held together with numerous hydrogen bonds and van der Waals contacts. The enzyme is thermodynamically stable in both the dimeric and tetrameric states, pointing out there may be a dynamic equilibrium between these two structural forms; Mycolicibacterium smegmatis [Caner 2013]
- each N253F mutant protomer consists of the three common GH13 domains [catalytic (beta/alpha)8-barrel, subdomain B and domain C] and two loop-rich modules, S7 and S8, that are unique to trehalose synthase; Deinococcus radiodurans [Chow 2017]
- enzyme TtTS exhibits the typical three domain glycoside hydrolase family 13 structure, three-dimensional structure analysis, structure comparisons, overview; Thermobaculum terrenum [Wang 2017]
- the enzyme TtTreS contains a unique C-terminal domain apart from the active domain, it plays a key role in maintaining the thermophilicity and thermostability of TtTreS; Thermus thermophilus [Li 2017a]
- the isolated N-terminal domain from Meiothermus ruber is not active. The secondary structure of the isolated N-terminal domain undergoes a greater change than that of the isolated C-terminus, three-dimensional structure analysis and modeling, overview; Thermus thermophilus [Wang 2012]
- the isolated N-terminal domain from Meiothermus ruber is not active. The secondary structure of the isolated N-terminal domain undergoes a greater change than that of the isolated C-terminus, three-dimensional structure enzyme structure analysis and molecular modeling, overview; Meiothermus ruber [Wang 2012]
- x * 105000, SDS-PAGE; Thermus aquaticus [Nishimoto 1996a]
- x * 106000, SDS-PAGE of recombinant enzyme, x * 164000, SDS-PAGE of recombinant fusion protein beta-amylase of Clostridium thermofluorogenes and trehalose synthase; Thermus thermophilus [Wang 2007a]
- x * 106000, wild-type, x * 61000, deletion mutant lacking 415 amino acids from C-terminus, x * 106000, fusion protein of Deinococcus radiodurans enzyme N-terminus plus Thermus thermophilus enzyme C-terminus, SDS-PAGE; Thermus thermophilus [Wang 2007b]
- x * 110000, calculation from nucleotide sequence; Thermus aquaticus [Tsusaki 1997]
- x * 112000, SDS-PAGE; Thermus antranikianii [Lin 2020]
- x * 60700, wild-type, calculated, x * 61000, wild-type, SDS-PAGE, x * 106000, fusion protein of Deinococcus radiodurans enzyme N-terminus plus Thermus thermophilus enzyme C-terminus, SDS-PAGE; Deinococcus radiodurans [Wang 2007b]
- x * 63300, about, sequence calculation; uncultured bacterium [Jiang 2013]
- x * 65000, SDS-PAGE; Picrophilus torridus [Chen 2006, Chou 2010]
- x * 67000, recombinant enzyme, SDS-PAGE; Pseudomonas putida [Wang 2014b]
- x * 68202, sequence calculation, x * 65237, mass spectrometry; Mycolicibacterium smegmatis [Zhang 2011]
- x * 70000, calculated from amino acid sequence; Corynebacterium glutamicum [Kim 2010b]
- x * 75000; Pseudomonas putida [Su 2014]
- dimer; Deinococcus radiodurans [Cai 2018a]
- dimer (2 * 68000, SDS-PAGE); Mycolicibacterium smegmatis [Caner 2013]
- dimer (DrTS consists of a catalytic (beta/alpha)8 barrel, subdomain B, a C-terminal beta-domain and two TS-unique subdomains, S7 and S8. The C-terminal domain and domain S8 contribute the majority of the dimeric interface, analytical ulatracentrifugation. Enzyme structure comparisons, detailed overview); Deinococcus radiodurans [Wang 2014a]
- dimer (asymmetric); Mycolicibacterium smegmatis [Cai 2018a]
- dimer (x * 63620, calculated, x * 6400, SDS-PAGE of recombinant protein); Deinococcus geothermalis [Filipkowksi 2012]
- homodimer (2 * 62710, sequence calculation, 2 * 64690, recombinant His6-tagged enzyme, sequence calculation, 2 * 64000, recombinant His6-tagged enzyme, SDS-PAGE); Deinococcus radiodurans [Filipkowski 2012]
- homohexamer (6 * 65000, SDS-PAGE); Mycolicibacterium smegmatis, Mycobacterium tuberculosis [Pan 2008]
- homohexamer (6 * 68000, gel filtration); Mycolicibacterium smegmatis, Mycobacterium tuberculosis [Pan 2008]
- tetramer; Mycobacterium tuberculosis [Cai 2018a]
- tetramer (4 * 67000, SDS-PAGE); Pseudomonas sp. [Ohguchi 1997]
- x * 65000, SDS-PAGE Acidiplasma sp. MBA-1 [Al Faik 2019]

Molecular weight:
- 105000 Da (x * 105000, SDS-PAGE); Thermus aquaticus [Nishimoto 1996a]
- 106000 Da; Thermus thermophilus [Cai 2018a]
- 106000 Da (x * 106000, SDS-PAGE of recombinant enzyme, x * 164000, SDS-PAGE of recombinant fusion protein beta-amylase of Clostridium thermofluorogenes and trehalose synthase); Thermus thermophilus [Wang 2007a]
- 106000 Da (x * 106000, wild-type, x * 61000, deletion mutant lacking 415 amino acids from C-terminus, x * 106000, fusion protein of Deinococcus radiodurans enzyme N-terminus plus Thermus thermophilus enzyme C-terminus, SDS-PAGE); Thermus thermophilus [Wang 2007b]
- 106000 Da (x * 60700, wild-type, calculated, x * 61000, wild-type, SDS-PAGE, x * 106000, fusion protein of Deinococcus radiodurans enzyme N-terminus plus Thermus thermophilus enzyme C-terminus, SDS-PAGE); Deinococcus radiodurans [Wang 2007b]
- 110000 Da; Meiothermus ruber [Cai 2018a]
- 110000 Da (SDS-PAGE); Meiothermus ruber [Zhu 2010]
- 110000 Da (x * 110000, calculation from nucleotide sequence); Thermus aquaticus [Tsusaki 1997]
- 112000 Da (SDS-PAGE); Thermus antranikianii [Lin 2020]
- 126000 Da; Pseudomonas sp. P8005 [Cai 2018a]
- 126900 Da (recombinant His6-tagged enzyme, gel filtration); Deinococcus radiodurans [Filipkowski 2012]
- 132300 Da (gel filtration, recombinant protein); Deinococcus geothermalis [Filipkowksi 2012]
- 164000 Da (x * 106000, SDS-PAGE of recombinant enzyme, x * 164000, SDS-PAGE of recombinant fusion protein beta-amylase of Clostridium thermofluorogenes and trehalose synthase); Thermus thermophilus [Wang 2007a]
- 250000 Da (gel filtration); Pseudomonas sp. [Ohguchi 1997]
- 390000 Da (gel filtration); Mycolicibacterium smegmatis, Mycobacterium tuberculosis [Pan 2008]
- 60000 Da; Thermomonospora curvata [Cai 2018a]
- 60700 Da (x * 60700, wild-type, calculated, x * 61000, wild-type, SDS-PAGE, x * 106000, fusion protein of Deinococcus radiodurans enzyme N-terminus plus Thermus thermophilus enzyme C-terminus, SDS-PAGE); Deinococcus radiodurans [Wang 2007b]
- 61000 Da; Deinococcus radiodurans [Cai 2018a]
- 61000 Da (x * 106000, wild-type, x * 61000, deletion mutant lacking 415 amino acids from C-terminus, x * 106000, fusion protein of Deinococcus radiodurans enzyme N-terminus plus Thermus thermophilus enzyme C-terminus, SDS-PAGE); Thermus thermophilus [Wang 2007b]
- 61000 Da (x * 60700, wild-type, calculated, x * 61000, wild-type, SDS-PAGE, x * 106000, fusion protein of Deinococcus radiodurans enzyme N-terminus plus Thermus thermophilus enzyme C-terminus, SDS-PAGE); Deinococcus radiodurans [Wang 2007b]
- 61800 Da (predicted from amino acid sequence); Enterobacter hormaechei [Yue 2009]
- 62710 Da (2 * 62710, sequence calculation, 2 * 64690, recombinant His6-tagged enzyme, sequence calculation, 2 * 64000, recombinant His6-tagged enzyme, SDS-PAGE); Deinococcus radiodurans [Filipkowski 2012]
- 63300 Da (x * 63300, about, sequence calculation); uncultured bacterium [Jiang 2013]
- 63620 Da (x * 63620, calculated, x * 6400, SDS-PAGE of recombinant protein); Deinococcus geothermalis [Filipkowksi 2012]
- 6400 Da (x * 63620, calculated, x * 6400, SDS-PAGE of recombinant protein); Deinococcus geothermalis [Filipkowksi 2012]
- 64000 Da; Deinococcus radiodurans [Cai 2018a]
- 64000 Da (2 * 62710, sequence calculation, 2 * 64690, recombinant His6-tagged enzyme, sequence calculation, 2 * 64000, recombinant His6-tagged enzyme, SDS-PAGE); Deinococcus radiodurans [Filipkowski 2012]
- 64690 Da (2 * 62710, sequence calculation, 2 * 64690, recombinant His6-tagged enzyme, sequence calculation, 2 * 64000, recombinant His6-tagged enzyme, SDS-PAGE); Deinococcus radiodurans [Filipkowski 2012]
- 65000 Da; Deinococcus geothermalis, Picrophilus torridus, Thermobaculum terrenum, Enterobacter hormaechei [Cai 2018a]
- 65000 Da (6 * 65000, SDS-PAGE); Mycolicibacterium smegmatis, Mycobacterium tuberculosis [Pan 2008]
- 65000 Da (His-tagged enzyme, SDS-PAGE); Enterobacter hormaechei [Yue 2009]
- 65000 Da (x * 65000, SDS-PAGE); Picrophilus torridus [Chen 2006, Chou 2010]
- 65237 Da (x * 68202, sequence calculation, x * 65237, mass spectrometry); Mycolicibacterium smegmatis [Zhang 2011]
- 65900 SDS-PAGE Acidiplasma sp. MBA-1 [Al Faik 2019]
- 66000 Da; Thermobifida fusca [Cai 2018a]
- 67000 Da (4 * 67000, SDS-PAGE); Pseudomonas sp. [Ohguchi 1997]
- 68000 Da; Paenarthrobacter aurescens [Cai 2018a]
- 68000 Da (2 * 68000, SDS-PAGE); Mycolicibacterium smegmatis [Caner 2013]
- 68000 Da (6 * 68000, gel filtration); Mycolicibacterium smegmatis, Mycobacterium tuberculosis [Pan 2008]
- 68000 Da (SDS-PAGE); Paenarthrobacter aurescens [Xiuli 2009]
- 68202 Da (x * 68202, sequence calculation, x * 65237, mass spectrometry); Mycolicibacterium smegmatis [Zhang 2011]
- 70000 Da (x * 70000, calculated from amino acid sequence); Corynebacterium glutamicum [Kim 2010b]
- 75000 Da (x * 75000); Pseudomonas putida [Su 2014]
- 76000 Da; Pseudomonas stutzeri [Cai 2018a]
- 79000 Da; Rhodococcus opacus [Cai 2018a]

References:
[Nishimoto 1996a] Nishimoto, T.; Nakada, T.; Chaen, H.; Fukuda, S.; Sugimoto, T.; Kurimoto, M.; Tsujisaka, Y. Purification and characterization of a thermostable trehalose synthase from Thermus aquaticus (1996), Biosci. Biotechnol. Biochem., 60, 835-839.
[Tsusaki 1997] Tsusaki, K.; Nishimoto, T.; Nakada, T.; Kubota, M.; Chaen, H.; Fukuda, S.; Sugimoto, T.; Kurimoto, M. Cloning and sequencing of trehalose synthase gene from Thermus aquaticus ATCC33923 (1997), Biochim. Biophys. Acta, 1334, 28-32.
[Ohguchi 1997] Ohguchi, M.; Kubota, N.; Wada, T.; Yoshinaga, K.; Uritani, M.; Yagisawa, M.; Ohishi, K.; Yamagishi, M.; Ohta, T.; Ishikawa, K. Purification and properties of trehalose-synthesizing enzyme from Pseudomonas sp. F1 (1997), J. Ferment. Bioeng., 84, 358-360.
[Chen 2006] Chen, Y.S.; Lee, G.C.; Shaw, J.F. Gene cloning, expression, and biochemical characterization of a recombinant trehalose synthase from Picrophilus torridus in Escherichia coli (2006), J. Agric. Food Chem., 54, 7098-7104.
[Wang 2007a] Wang, J.H.; Tsai, M.Y.; Lee, G.C.; Shaw, J.F. Construction of a recombinant thermostable beta-amylase-trehalose synthase bifunctional enzyme for facilitating the conversion of starch to trehalose (2007), J. Agric. Food Chem., 55, 1256-1263.
[Wang 2007b] Wang, J.H.; Tsai, M.Y.; Chen, J.J.; Lee, G.C.; Shaw, J.F. Role of the C-terminal domain of Thermus thermophilus trehalose synthase in the thermophilicity, thermostability, and efficient production of trehalose (2007), J. Agric. Food Chem., 55, 3435-3443.
[Pan 2008] Pan, Y.T.; Carroll, J.D.; Asano, N.; Pastuszak, I.; Edavana, V.K.; Elbein, A.D. Trehalose synthase converts glycogen to trehalose (2008), FEBS J., 275, 3408-3420.
[Xiuli 2009] Xiuli, W.; Hongbiao, D.; Ming, Y.; Yu, Q. Gene cloning, expression, and characterization of a novel trehalose synthase from Arthrobacter aurescens (2009), Appl. Microbiol. Biotechnol., 83, 477-482.
[Zhu 2010] Zhu, Y.; Wei, D.; Zhang, J.; Wang, Y.; Xu, H.; Xing, L.; Li, M. Overexpression and characterization of a thermostable trehalose synthase from Meiothermus ruber (2010), Extremophiles, 14, 1-8.
[Yue 2009] Yue, M.; Wu, X.L.; Gong, W.N.; Ding, H.B. Molecular cloning and expression of a novel trehalose synthase gene from Enterobacter hormaechei (2009), Microb. Cell Fact., 8, 34.
[Chou 2010] Chou, H.; Chang, S.; Lee, G.; Chen, Y.; Yeh, T.; Akoh, C.; Shaw, J. Site-directed mutagenesis improves the thermostability of a recombinant Picrophilus torridus trehalose synthase and efficiency for the production of trehalose from sweet potato starch (2010), Food Chem., 119, 1017-1022.
[Kim 2010b] Kim, T.; Jang, J.; Cho, H.; Lee, H.; Kim, Y. Gene cloning and characterization of a trehalose synthase from Corynebacterium glutamicum ATCC13032 (2010), Food Sci. Biotechnol., 19, 565-569.
[Filipkowksi 2012] Filipkowksi, P.; Panek, A.; Felcykowska, A.; Pieorow, O.; Synowiecki, J. Expression of Deinococcus geothermalis trehalose synthase gene in Escherichia coli and its einzymatic properties (2012), Afr. J. Biotechnol., 11, 13131-13139.
[Ryu 2013] Ryu, S.I.; Woo, J.B.; Lee, S.B. Coupling reactions of trehalose synthase from Pyrococcus horikoshii: Cost-effective synthesis and anti-adhesive activity of beta-galactosyl oligosaccharides using a one-pot three-enzyme system with trehalose (2013), Biores. Technol., 136, 743-746.
[Filipkowski 2012] Filipkowski, P.; Pietrow, O.; Panek, A.; Synowiecki, J. Properties of recombinant trehalose synthase from Deinococcus radiodurans expressed in Escherichia coli (2012), Acta Biochim. Pol., 59, 425-431.
[Su 2014] Su, J.; Wang, T.; Ma, C.; Li, Z.; Li, Z.; Wang, R. Homology modeling and function of trehalose synthase from Pseudomonas putida P06 (2014), Biotechnol. Lett., 36, 1009-1013.
[Wang 2012] Wang, Y.; Zhang, J.; Wang, W.; Liu, Y.; Xing, L.; Li, M. Effects of the N-terminal and C-terminal domains of Meiothermus ruber CBS-01 trehalose synthase on thermostability and activity (2012), Extremophiles, 16, 377-385.
[Caner 2013] Caner, S.; Nguyen, N.; Aguda, A.; Zhang, R.; Pan, Y.T.; Withers, S.G.; Brayer, G.D. The structure of the Mycobacterium smegmatis trehalose synthase reveals an unusual active site configuration and acarbose-binding mode (2013), Glycobiology, 23, 1075-1083.
[Zhang 2011] Zhang, R.; Pan, Y.T.; He, S.; Lam, M.; Brayer, G.D.; Elbein, A.D.; Withers, S.G. Mechanistic analysis of trehalose synthase from Mycobacterium smegmatis (2011), J. Biol. Chem., 286, 35601-35609.
[Chen 2014] Chen, Y.; Xiao, C.; Chen, X.; Yang, L.; Qi, X.; Zheng, J.; Li, M.; Zhang, J. Preparation of cross-linked enzyme aggregates in water-in-oil emulsion: application to trehalose synthase (2014), J. Mol. Catal. B, 100, 84-90.
[Jiang 2013] Jiang, L.; Lin, M.; Zhang, Y.; Li, Y.; Xu, X.; Li, S.; He Huang, S. Identification and characterization of a novel trehalose synthase gene derived from saline-alkali soil metagenomes (2013), PLoS ONE, 8, e77437.
[Wang 2014a] Wang, Y.L.; Chow, S.Y.; Lin, Y.T.; Hsieh, Y.C.; Lee, G.C.; Liaw, S.H. Structures of trehalose synthase from Deinococcus radiodurans reveal that a closed conformation is involved in catalysis of the intramolecular isomerization (2014), Acta Crystallogr. Sect. D, 70, 3144-3154 .
[Chow 2017] Chow, S.Y.; Wang, Y.L.; Hsieh, Y.C.; Lee, G.C.; Liaw, S.H. The N253F mutant structure of trehalose synthase from Deinococcus radiodurans reveals an open active-site topology (2017), Acta Crystallogr. Sect. F, 73, 588-594 .
[Zheng 2014] Zheng, J.; Chen, Y.; Yang, L.; Li, M.; Zhang, J. Preparation of cross-linked enzyme aggregates of trehalose synthase via co-aggregation with polyethyleneimine (2014), Appl. Biochem. Biotechnol., 174, 2067-2078 .
[Cai 2018a] Cai, X.; Seitl, I.; Mu, W.; Zhang, T.; Stressler, T.; Fischer, L.; Jiang, B. Biotechnical production of trehalose through the trehalose synthase pathway current status and future prospects (2018), Appl. Microbiol. Biotechnol., 102, 2965-2976 .
[Li 2017a] Li, Y.; Wang, Z.; Feng, Y.; Yuan, Q. Improving trehalose synthase activity by adding the C-terminal domain of trehalose synthase from Thermus thermophilus (2017), Biores. Technol., 245, 1749-1756 .
[Xu 2018] Xu, C.; Xu, Q.; Huang, H.; Jiang, L. Enhancing the stability of trehalose synthase via SpyTag/SpyCatcher cyclization to improve its performance in industrial biocatalysts (2018), Biosci. Biotechnol. Biochem., 82, 1473-1479 .
[Wang 2014b] Wang, T.; Jia, S.; Dai, K.; Liu, H.; Wang, R. Cloning and expression of a trehalose synthase from Pseudomonas putida KT2440 for the scale-up production of trehalose from maltose (2014), Can. J. Microbiol., 60, 599-604 .
[Li 2017b] Li, Y.; Sun, X.; Feng, Y.; Yuan, Q. Cloning, expression and activity optimization of trehalose synthase from Thermus thermophilus HB27 (2017), Chem. Eng. Sci., 135, 323-329 .
[Liu 2018] Liu, H.; Yang, S.; Liu, Q.; Wang, R.; Wang, T. A process for production of trehalose by recombinant trehalose synthase and its purification (2018), Enzyme Microb. Technol., 113, 83-90 .
[Cho 2017] Cho, C.B.; Park, D.Y.; Lee, S.B. Effect of C-terminal domain truncation of Thermus thermophilus trehalose synthase on its substrate specificity (2017), Enzyme Microb. Technol., 96, 121-126 .
[Li 2016] Li, N.; Wang, H.; Li, L.; Cheng, H.; Liu, D.; Cheng, H.; Deng, Z. Integrated approach to producing high-purity trehalose from maltose by the yeast Yarrowia lipolytica displaying trehalose synthase (TreS) on the cell surface (2016), J. Agric. Food Chem., 64, 6179-6187 .
[Wang 2017] Wang, J.; Ren, X.; Wang, R.; Su, J.; Wang, F. Structural characteristics and function of a new kind of thermostable trehalose synthase from Thermobaculum terrenum (2017), J. Agric. Food Chem., 65, 7726-7735 .
[Sun 2018] Sun, J.; Wang, S.; Li, W.; Li, R.; Chen, S.; Ri, H.; Kim, T.; Kang, M.; Sun, L.; Sun, X.; Yuan, Q. Improvement of trehalose production by immobilized trehalose synthase from Thermus thermophilus HB27 (2018), Molecules, 23, pii: E1087 .
[Dong 2016] Dong, Y.; Ma, L.; Duan, Y. The effect of high pressure on the intracellular trehalose synthase activity of Thermus aquaticus (2016), World J. Microbiol. Biotechnol., 32, 11 .
[Ren 2019] Ren, X.; Wang, J.; Li, Y.; Wang, F.; Wang, R.; Li, P.; Ma, C.; Su, J. Computational and enzymatic analyses unveil the catalytic mechanism of thermostable trehalose synthase and suggest strategies for improved bioconversion (2019), J. Agric. Food Chem., 67, 8177-8185 .
[Lin 2020] Lin, Y.F.; Su, P.C.; Chen, P.T. Production and characterization of a recombinant thermophilic trehalose synthase from Thermus antranikianii (2020), J. Biosci. Bioeng., 129, 418-422 .
[Al Faik 2019] Al Faik, M.; Das, R.; Bo, J.; Mu, W.; Hassanin, H. Cloning, purification and characterization of a novel recombinant trehalose synthase (TreS) from Acidiplasma sp. MBA-1 (2019), J. Microbiol. Biotechnol. Food Sci., 8, 1298-1302 .